A compound

## Properties
Formula: C19H39NO
Exact mass: 297.3032
Mol weight: 297.52

Name of this compound: Tridemorph
KEGG compound C11285
Also called: 2,6-Dimethyl-4-tridecylmorpholine

## Cross-references
CAS: 24602-86-6
PubChem: 13462
NIKKAJI: J20.161H
